CTSH: pathway-derived functional interactions
Reactome functional interaction network. Organism: Homo sapiens.

CTSH acts on [catalysis] SFTPB, SFTPC.
CTSH is acted on by [expression control] CEBPB, CTCF, EGR1, EP300, GATA2, JUN, RAD21, STAT3.